Pathway figure: Aspartate pathway for lysine biosynthesis and saccharopine pathway for lysine catabolism
Paper: Lysine Catabolism Through the Saccharopine Pathway: Enzymes and Intermediates Involved in Plant Responses to Abiotic and Biotic Stress. Paulo Arruda, et al. Front Plant Sci. 2020;11:587. PMC7253579, F1

Caption: The aspartate pathway for lysine biosynthesis and saccharopine pathway for lysine catabolism. (A) Schematic representation of the aspartate pathway. Only the key biosynthetic steps are represented. Aspartate is converted into β-aspartyl phosphate that is used in a serial enzymatic step by steps to produce lysine, threonine, methionine and Isoleucine. The aspartate pathway is localized in the plastids and thus lysine needs to be transported to the cytosol and other organelles. (B) The core reactions of the SACPATH involve the conversion of L-lysine into α-aminoadipate. The first two steps of the pathway are catalyzed by the bifunctional enzyme LKR/SDH; the LKR domain condenses L-lysine and α-ketoglutarate into saccharopine using NADPH as a cofactor and the SDH domain hydrolyzes saccharopine into α-aminoadipate semialdehyde and glutamate using NAD(P)+ as cofactors. The α-aminoadipate semialdehyde is then oxidized into α-aminoadipate by the enzyme AASADH using NAD(P)+ as cofactors.
